Dimethylallyl diphosphate biosynthesis in Haemophilus influenzae (strain ATCC 51907 / DSM 11121 / KW20 / Rd)

Class: Isoprenoid biosynthesis

Sub-pathway: dimethylallyl diphosphate from (2E)-4-hydroxy-3-methylbutenyl diphosphate
Step 1 of 1: 4-hydroxy-3-methylbut-2-enyl diphosphate reductase, gene ispH (HI_1007), UniProt P44976, EC 1.17.7.4
  isopentenyl diphosphate + 2 oxidized [2Fe-2S]-[ferredoxin] + H2O = (2E)-4-hydroxy-3-methylbut-2-enyl diphosphate + 2 reduced [2Fe-2S]-[ferredoxin] + 2 H(+) [RHEA:24488]
  dimethylallyl diphosphate + 2 oxidized [2Fe-2S]-[ferredoxin] + H2O = (2E)-4-hydroxy-3-methylbut-2-enyl diphosphate + 2 reduced [2Fe-2S]-[ferredoxin] + 2 H(+) [RHEA:24825]
  Cofactors: [4Fe-4S] cluster
  Function: Catalyzes the conversion of 1-hydroxy-2-methyl-2-(E)-butenyl 4-diphosphate (HMBPP) into a mixture of isopentenyl diphosphate (IPP) and dimethylallyl diphosphate (DMAPP). Acts in the terminal step of the DOXP/MEP pathway for isoprenoid precursor biosynthesis.
  Evidence for the pathway: by sequence model
